Oxalate degradation in Streptomyces coelicolor (strain ATCC BAA-471 / A3(2) / M145)

Class: Metabolic intermediate degradation

Sub-pathway: CO(2) and formate from oxalate
Step 1 of 2: Formyl-CoA:oxalate CoA-transferase, gene frc (SCO6583), UniProt O87838, EC 2.8.3.16
  formyl-CoA + oxalate = oxalyl-CoA + formate [RHEA:16545]
  Evidence for the pathway: by sequence model
